Pituitary Hormones, Posterior
Rattus norvegicus, Comparative Toxicogenomics Database, MeSH D010909

Effects on cell and tissue processes:
- Panax notoginseng extract inhibits the reaction [Pituitary Hormones, Posterior results in increased lipid oxidation], in Heart (PMID 22915851)
- Panax notoginseng extract inhibits the reaction [[Pituitary Hormones, Posterior results in increased lipid oxidation] which results in increased abundance of Malondialdehyde], in Heart (PMID 22915851)
- Pituitary Hormones, Posterior results in increased lipid oxidation, in Heart (PMID 22915851)
- [Pituitary Hormones, Posterior results in increased lipid oxidation] which results in increased abundance of Malondialdehyde, in Heart (PMID 22915851)
- Panax notoginseng extract inhibits the reaction [Pituitary Hormones, Posterior results in increased positive regulation of hydrogen peroxide biosynthetic process], in Heart (PMID 22915851)
- Pituitary Hormones, Posterior results in increased positive regulation of hydrogen peroxide biosynthetic process, in Heart (PMID 22915851)
- Panax notoginseng extract inhibits the reaction [Pituitary Hormones, Posterior results in decreased positive regulation of superoxide dismutase activity], in Heart (PMID 22915851)
- Pituitary Hormones, Posterior results in decreased positive regulation of superoxide dismutase activity, in Heart (PMID 22915851)
